Organism: Brucella anthropi (strain ATCC 49188 / DSM 6882 / CCUG 24695 / JCM 21032 / LMG 3331 / NBRC 15819 / NCTC 12168 / Alc 37) (Ochrobactrum anthropi)

Sub-pathway: CMP-3-deoxy-D-manno-octulosonate from 3-deoxy-D-manno-octulosonate and CTP
Step 1 of 1: 3-deoxy-manno-octulosonate cytidylyltransferase, gene kdsB (Oant_0017), UniProt A6WUU4, EC 2.7.7.38
  3-deoxy-alpha-D-manno-oct-2-ulosonate + CTP = CMP-3-deoxy-beta-D-manno-octulosonate + diphosphate [RHEA:23448]
  Location: Cytoplasm
  Function: Activates KDO (a required 8-carbon sugar) for incorporation into bacterial lipopolysaccharide in Gram-negative bacteria.
  Evidence for the pathway: by sequence model

Pathway: CMP-3-deoxy-D-manno-octulosonate biosynthesis (nucleotide-sugar biosynthesis) in Brucella anthropi (strain ATCC 49188 / DSM 6882 / CCUG 24695 / JCM 21032 / LMG 3331 / NBRC 15819 / NCTC 12168 / Alc 37) (Ochrobactrum anthropi).
